MNXR130592: reaction in the MetaNetX namespace

Reaction: Unknown + NADP(+) = estrone 3-sulfate + NADPH
Not balanced or not checked.
Compounds:
- Unknown (MNXM1104963; sabiorkM:7)
- NADP(+) (MNXM5; chebi:58349), C21H25N7O17P3, charge -3, SMILES NC(=O)C1=CC=C[N+]([C@@H]2O[C@H](COP(=O)([O-])OP(=O)([O-])OC[C@H]3O[C@@H](N4C=NC5=C4N=CN=C5N)[C@H](OP(=O)([O-])[O-])[C@@H]3O)[C@@H](O)[C@H]2O)=C1
- estrone 3-sulfate (MNXM727399; chebi:60050), C18H21O5S, charge -1, SMILES C[C@]12CC[C@@H]3C4=C(C=C(OS(=O)(=O)[O-])C=C4)CC[C@H]3[C@@H]1CCC2=O
- NADPH (MNXM738702; chebi:57783), C21H26N7O17P3, charge -4, SMILES NC(=O)C1=CN([C@@H]2O[C@H](COP(=O)([O-])OP(=O)([O-])OC[C@H]3O[C@@H](N4C=NC5=C4N=CN=C5N)[C@H](OP(=O)([O-])[O-])[C@@H]3O)[C@@H](O)[C@H]2O)C=CC1
EC numbers: 1.1.1

The same reaction in each source database:
- SABIO-RK 11555: H+ + NADPH + Estrone 3-sulfate = Unknown + NADP+
